Pathway: adenosylcobalamin biosynthesis
Organism: Trichormus variabilis (strain ATCC 29413 / PCC 7937) (Anabaena variabilis)

Class: Cofactor biosynthesis

Member: Cobyric acid synthase, gene cobQ (Ava_0196), UniProt Q3MGR4
  Function: Catalyzes amidations at positions B, D, E, and G on adenosylcobyrinic A,C-diamide. NH(2) groups are provided by glutamine, and one molecule of ATP is hydrogenolyzed for each amidation.
  Evidence for the pathway: by sequence model

Sub-pathway: cob(II)yrinate a,c-diamide from sirohydrochlorin (anaerobic route)
Step 6 of 10: Cobalt-precorrin-5B C(1)-methyltransferase, gene cbiD (Ava_1053), UniProt Q3MEA9, EC 2.1.1.195
  Co-precorrin-5B + S-adenosyl-L-methionine = Co-precorrin-6A + S-adenosyl-L-homocysteine [RHEA:26285]
  Function: Catalyzes the methylation of C-1 in cobalt-precorrin-5B to form cobalt-precorrin-6A.
  Evidence for the pathway: by sequence model

Sub-pathway: adenosylcobalamin from cob(II)yrinate a,c-diamide
Step 7 of 7: Adenosylcobinamide-GDP ribazoletransferase, gene cobS (Ava_2824), UniProt Q3M999, EC 2.7.8.26
  alpha-ribazole + adenosylcob(III)inamide-GDP = adenosylcob(III)alamin + GMP + H(+) [RHEA:16049]
  alpha-ribazole 5'-phosphate + adenosylcob(III)inamide-GDP = adenosylcob(III)alamin 5'-phosphate + GMP + H(+) [RHEA:23560]
  Cofactors: Mg(2+)
  Location: Cell inner membrane; Multi-pass membrane protein
  Function: Joins adenosylcobinamide-GDP and alpha-ribazole to generate adenosylcobalamin (Ado-cobalamin). Also synthesizes adenosylcobalamin 5'-phosphate from adenosylcobinamide-GDP and alpha-ribazole 5'-phosphate.
  Evidence for the pathway: by sequence model
